Fluvastatin (INN)
KEGG drug D07983
Also called: Fluvas (TN)

## Properties
* Formula: C24H26FNO4
* Exact mass: 411.1846
* Mol weight: 411.46

## Efficacy
* Antihyperlipidemic, HMG-CoA reductase inhibitor

## Targets
* HMGCR

## Pathways of the targets
* Terpenoid backbone biosynthesis (hsa00900)

## Metabolism
* Enzyme: CYP2C9, CYP3A4
* Transporter: SLCO1B1

## Interactions
* CYP inhibition: CYP2C9
* Transporter inhibition: ABCB11

## Class
* Hypolipidemic agent
* DG01946  Hypolipidemic agent
* DG01660  HMG-CoA reductase inhibitor
* Metabolizing enzyme substrate
* DG01642  CYP2C9 substrate
* DG01633  CYP3A/CYP3A4 substrate
* DG02913  CYP3A4 substrate
* Metabolizing enzyme inhibitor
* DG01643  CYP2C9 inhibitor
* Transporter substrate
* DG02856  SLCO1B1 substrate
* Transporter inhibitor
* DG02882  ABCB11 inhibitor

## Classification
* Anatomical Therapeutic Chemical (ATC) classification > C CARDIOVASCULAR SYSTEM > C10 LIPID MODIFYING AGENTS > C10A LIPID MODIFYING AGENTS, PLAIN > C10AA HMG CoA reductase inhibitors > C10AA04 Fluvastatin
* Drug groups > Hypolipidemic agent > DG01946  Hypolipidemic agent > DG01660  HMG-CoA reductase inhibitor > DG00354  Fluvastatin
* Drug groups > Metabolizing enzyme substrate > DG01642  CYP2C9 substrate > DG00354  Fluvastatin
* Drug groups > Metabolizing enzyme substrate > DG01633  CYP3A/CYP3A4 substrate > DG02913  CYP3A4 substrate > DG00354  Fluvastatin
* Drug groups > Metabolizing enzyme inhibitor > DG01643  CYP2C9 inhibitor > DG00354  Fluvastatin
* Drug groups > Transporter substrate > DG02856  SLCO1B1 substrate > DG00354  Fluvastatin
* Drug groups > Transporter inhibitor > DG02882  ABCB11 inhibitor > DG00354  Fluvastatin
* Target-based classification of drugs > Enzymes > Oxidoreductases (EC1) > Dehydrogenases > HMGCR
* Drug metabolizing enzymes and transporters [br08309.html] > Drug metabolizing enzymes
* Drug metabolizing enzymes and transporters [br08309.html] > Drug transporters

## Comment
* Same as: C07014
* ATC code: C10AA04
* Chemical structure group: DG00354
* Product (DG00354): D00892<JP/US>

## Cross-references
* CAS: 93957-54-1
* PubChem: 96024677
* ChEBI: 38561 5136
* LigandBox: D07983
* J-GLOBAL: J360.319I
